Grm3 (MGI:MGI:1351340)
GO-CAM causal activity model. Organism: Mus musculus.

Annotated activities:
- Grm3 has calcium channel regulator activity [direct assay: PMID 7965099]
- Grm3 has group II metabotropic glutamate receptor activity [direct assay: PMID 7965099]
- Grm3 acts causally upstream of or within cellular response to stress [direct assay: PMID 29024663]
Other statements:
- Grm3 (located in neuron projection (part of neuron)) [direct assay: PMID 12074840]
- Grm3 (located in postsynaptic density (part of cerebellum)) [direct assay: PMID 15579147]